N-Methylscopolamine
Homo sapiens, Comparative Toxicogenomics Database, MeSH D019832

N-Methylscopolamine binds to protein:
- CHRM1, CHRM2, CHRM3, CHRM4 (PMID 10069518)
- CHRM5 (PMID 10845706)

Interactions in context:
- brucine analog affects the reaction [N-Methylscopolamine binds to CHRM1 protein] (PMID 10069518)
- brucine N-oxide promotes the reaction [N-Methylscopolamine binds to CHRM1 protein] (PMID 9495826)
- CHRM1 protein binds to N-Methylscopolamine (PMID 9224827)
- Crotalid Venoms inhibits the reaction [N-Methylscopolamine binds to CHRM1 protein] (PMID 10845706)
- Gallamine Triethiodide inhibits the reaction [N-Methylscopolamine binds to CHRM1 protein] (PMID 9846649)
- KT 5720 promotes the reaction [N-Methylscopolamine binds to CHRM1 protein] (PMID 10860942)
- KT 5823 promotes the reaction [N-Methylscopolamine binds to CHRM1 protein] (PMID 10860942)
- N-Methylscopolamine affects the reaction [muscarinic toxin 7 binds to CHRM1 protein] (PMID 16439611)
- Pancuronium inhibits the reaction [N-Methylscopolamine binds to CHRM1 protein] (PMID 9846649)
- Pipecuronium inhibits the reaction [N-Methylscopolamine binds to CHRM1 protein] (PMID 9846649)
- Pirenzepine inhibits the reaction [N-Methylscopolamine binds to CHRM1 protein] (PMID 9846649)
- Rocuronium inhibits the reaction [N-Methylscopolamine binds to CHRM1 protein] (PMID 9846649)
- Staurosporine affects the reaction [KT 5720 promotes the reaction [N-Methylscopolamine binds to CHRM1 protein]] (PMID 10860942)
- staurosporine aglycone promotes the reaction [N-Methylscopolamine binds to CHRM1 protein] (PMID 10860942)
- Staurosporine promotes the reaction [N-Methylscopolamine binds to CHRM1 protein] (PMID 10860942)
- Vecuronium Bromide inhibits the reaction [N-Methylscopolamine binds to CHRM1 protein] (PMID 9846649)
- WIN 51708 inhibits the reaction [N-Methylscopolamine binds to CHRM1 protein] (PMID 16709648)
- WIN 62577 inhibits the reaction [N-Methylscopolamine binds to CHRM1 protein] (PMID 16709648)
- brucine analog affects the reaction [N-Methylscopolamine binds to CHRM2 protein] (PMID 10069518)
- brucine N-oxide promotes the reaction [N-Methylscopolamine binds to CHRM2 protein] (PMID 9495826)
- brucine promotes the reaction [N-Methylscopolamine binds to CHRM2 protein] (PMID 9495826)
- [CHRM2 protein binds to dimethyl-W84] affects the reaction [CHRM2 protein binds to N-Methylscopolamine] (PMID 16641315)
- [CHRM2 protein binds to Gallamine Triethiodide] affects the reaction [CHRM2 protein binds to N-Methylscopolamine] (PMID 16641315)
- [CHRM2 protein binds to Gallamine Triethiodide] promotes the reaction [CHRM2 protein binds to N-Methylscopolamine] (PMID 15937215)
- CHRM2 protein binds to N-Methylscopolamine (PMID 16641315, 9224827)
- Crotalid Venoms inhibits the reaction [N-Methylscopolamine binds to CHRM2 protein] (PMID 10845706)
- Gallamine Triethiodide inhibits the reaction [N-Methylscopolamine binds to CHRM2 protein] (PMID 9846649)
- KT 5720 promotes the reaction [N-Methylscopolamine binds to CHRM2 protein] (PMID 10860942)
- KT 5823 promotes the reaction [N-Methylscopolamine binds to CHRM2 protein] (PMID 10860942)
- methoctramine inhibits the reaction [N-Methylscopolamine binds to CHRM2 protein] (PMID 9846649)
- N-chloromethylbrucine promotes the reaction [N-Methylscopolamine binds to CHRM2 protein] (PMID 9495826)
- Pancuronium inhibits the reaction [N-Methylscopolamine binds to CHRM2 protein] (PMID 9846649)
- Pipecuronium inhibits the reaction [N-Methylscopolamine binds to CHRM2 protein] (PMID 9846649)
- Rocuronium inhibits the reaction [N-Methylscopolamine binds to CHRM2 protein] (PMID 9846649)
- Staurosporine promotes the reaction [N-Methylscopolamine binds to CHRM2 protein] (PMID 10860942)
- Strychnine promotes the reaction [N-Methylscopolamine binds to CHRM2 protein] (PMID 9495826)
- Vecuronium Bromide inhibits the reaction [N-Methylscopolamine binds to CHRM2 protein] (PMID 9846649)
- 4-diphenylacetoxy-1,1-dimethylpiperidinium inhibits the reaction [N-Methylscopolamine binds to CHRM3 protein] (PMID 9846649)
- brucine analog affects the reaction [N-Methylscopolamine binds to CHRM3 protein] (PMID 10069518)
- Carbachol inhibits the reaction [N-Methylscopolamine binds to CHRM3 protein] (PMID 20708676)
- CHRM3 protein binds to N-Methylscopolamine (PMID 9224827)
- Gallamine Triethiodide inhibits the reaction [N-Methylscopolamine binds to CHRM3 protein] (PMID 9846649)
- Guanylyl Imidodiphosphate inhibits the reaction [Carbachol inhibits the reaction [N-Methylscopolamine binds to CHRM3 protein]] (PMID 20708676)
- Pancuronium inhibits the reaction [N-Methylscopolamine binds to CHRM3 protein] (PMID 9846649)
- Pipecuronium inhibits the reaction [N-Methylscopolamine binds to CHRM3 protein] (PMID 9846649)
- Rocuronium inhibits the reaction [N-Methylscopolamine binds to CHRM3 protein] (PMID 9846649)
- Vecuronium Bromide inhibits the reaction [N-Methylscopolamine binds to CHRM3 protein] (PMID 9846649)
- Zinc Oxide promotes the reaction [Carbachol inhibits the reaction [N-Methylscopolamine binds to CHRM3 protein]] (PMID 20708676)
- brucine analog affects the reaction [N-Methylscopolamine binds to CHRM4 protein] (PMID 10069518)
- CHRM4 protein binds to N-Methylscopolamine (PMID 9224827)
- Gallamine Triethiodide inhibits the reaction [N-Methylscopolamine binds to CHRM4 protein] (PMID 9846649)
- Pancuronium inhibits the reaction [N-Methylscopolamine binds to CHRM4 protein] (PMID 9846649)
- Pipecuronium inhibits the reaction [N-Methylscopolamine binds to CHRM4 protein] (PMID 9846649)
- Rocuronium inhibits the reaction [N-Methylscopolamine binds to CHRM4 protein] (PMID 9846649)
- Strychnine promotes the reaction [N-Methylscopolamine binds to CHRM4 protein] (PMID 9495826)
- Tropicamide inhibits the reaction [N-Methylscopolamine binds to CHRM4 protein] (PMID 9846649)
- Vecuronium Bromide inhibits the reaction [N-Methylscopolamine binds to CHRM4 protein] (PMID 9846649)
- WIN 51708 promotes the reaction [N-Methylscopolamine binds to CHRM4 protein] (PMID 16709648)
- 4-diphenylacetoxy-1,1-dimethylpiperidinium inhibits the reaction [N-Methylscopolamine binds to CHRM5 protein] (PMID 9846649)
- brucine N-oxide promotes the reaction [N-Methylscopolamine binds to CHRM5 protein] (PMID 9495826)
- [CHRM5 protein binds to dimethyl-W84] affects the reaction [CHRM5 protein binds to N-Methylscopolamine] (PMID 16641315)
- [CHRM5 protein binds to Gallamine Triethiodide] affects the reaction [CHRM5 protein binds to N-Methylscopolamine] (PMID 16641315)
- [CHRM5 protein binds to Gallamine Triethiodide] promotes the reaction [CHRM5 protein binds to N-Methylscopolamine] (PMID 15937215)
- CHRM5 protein binds to N-Methylscopolamine (PMID 16641315)
- Crotalid Venoms inhibits the reaction [N-Methylscopolamine binds to CHRM5 protein] (PMID 10845706)
- Gallamine Triethiodide inhibits the reaction [N-Methylscopolamine binds to CHRM5 protein] (PMID 9846649)
- methoctramine inhibits the reaction [N-Methylscopolamine binds to CHRM5 protein] (PMID 9846649)
- Pancuronium inhibits the reaction [N-Methylscopolamine binds to CHRM5 protein] (PMID 9846649)
- Pipecuronium inhibits the reaction [N-Methylscopolamine binds to CHRM5 protein] (PMID 9846649)
- Pirenzepine inhibits the reaction [N-Methylscopolamine binds to CHRM5 protein] (PMID 9846649)
- Rocuronium inhibits the reaction [N-Methylscopolamine binds to CHRM5 protein] (PMID 9846649)
- Tropicamide inhibits the reaction [N-Methylscopolamine binds to CHRM5 protein] (PMID 9846649)
- Vecuronium Bromide inhibits the reaction [N-Methylscopolamine binds to CHRM5 protein] (PMID 9846649)
